S-nitroso-L-cysteinyl-[SCAN] + L-cysteinyl-[protein] = L-cysteinyl-[SCAN] + S-nitroso-L-cysteinyl-[protein]
Rhea reaction RHEA:78387

Participants:
- S-nitroso-L-cysteinyl-[SCAN]: GENERIC:19069; reactive part S-nitroso-L-cysteine residue (CHEBI:149494)
- L-cysteinyl-[protein]: GENERIC:10131; reactive part L-cysteine residue (CHEBI:29950)
- L-cysteinyl-[SCAN]: GENERIC:19068; reactive part L-cysteine residue (CHEBI:29950)
- S-nitroso-L-cysteinyl-[protein]: GENERIC:17091; reactive part S-nitroso-L-cysteine residue (CHEBI:149494)
Reaction SMILES (left to right): *N[C@@H](CSN=O)C(*)=O.*N[C@@H](CS)C(*)=O>>*N[C@@H](CS)C(*)=O.*N[C@@H](CSN=O)C(*)=O
Status: approved, chemically balanced.

Enzymes curated in Swiss-Prot (4 proteins, 4 organisms):
- Homo sapiens (Human): BLVRB, Flavin reductase (NADPH) (P30043; physiological direction left-to-right; experimental; PMID:38056462)
- Aquarana catesbeiana (American bullfrog) (Rana catesbeiana): BLVRB, Flavin reductase (NADPH) (P55736; physiological direction left-to-right; by similarity)
- Bos taurus (Bovine): BLVRB, Flavin reductase (NADPH) (P52556; physiological direction left-to-right; by similarity)
- Mus musculus (Mouse): Blvrb, Flavin reductase (NADPH) (Q923D2; physiological direction left-to-right; curator inference; PMID:38056462)

Literature: PMID:38056462
